Relations of Homo sapiens PM20D2 in Comparative Toxicogenomics Database, through Pathway Commons
Gene-to-gene relations here were derived automatically, often by joining two papers through a shared chemical. They need not mean that one gene acts on the other.

PM20D2 has its expression controlled by NOG [PMID 27188386].
PM20D2 has its state changed by OGA.
PM20D2 is affected by (-)-demecolcine [PMID 23649840]; 2,3,7,8-tetrachlorodibenzodioxine [PMID 20106945]; Copper [PMID 20971185]; Vincristine [PMID 23649840]; all-trans-retinoic acid [PMID 33167477]; benzo[a]pyrene diol epoxide I [PMID 20382639, 26238291]; bisphenol A [PMID 29275510]; bortezomib [PMID 20977926]; carbamazepine [PMID 25979313]; cyclosporin A [PMID 20106945, 25562108]; dorsomorphin [PMID 27188386]; doxorubicin [PMID 29803840]; enzyme inhibitor [PMID 23301498]; ethanol [PMID 28986285]; ethyl methanesulfonate [PMID 23649840]; formaldehyde [PMID 23649840]; leflunomide [PMID 28988120]; methyl methanesulfonate [PMID 23649840]; methylarsonous acid [PMID 24625837]; paracetamol [PMID 21420995]; sunitinib [PMID 31533062]; trichostatin A [PMID 26272509, 27188386, 28542535]; valproic acid [PMID 24935251, 25979313, 29154799].